Gzmb (MGI:MGI:109267)
GO-CAM causal activity model. Organism: Mus musculus.

Annotated activities:
- Gzmb acts causally upstream of or within T cell mediated cytotoxicity [mutant phenotype: PMID 16618603]
- Gzmb acts causally upstream of or within granzyme-mediated programmed cell death signaling pathway [direct assay: PMID 15454490]
- Gzmb acts causally upstream of or within granzyme-mediated programmed cell death signaling pathway (occurs in cytotoxic T cell) [mutant phenotype: PMID 16618603]
- Gzmb has protein binding; input Serpinb9 [physical interaction: PMID 16618603]
- Gzmb has serine-type peptidase activity [direct assay: PMID 16618603, PMID 35482418]
Other statements:
- Gzmb (located in cytolytic granule (part of natural killer cell)) [direct assay: PMID 19915045]
- Gzmb (located in cytoplasm) [direct assay: PMID 16618603]
- Gzmb (located in extracellular region) [direct assay: PMID 35482418]